MNXR126669: Ceramide-3 synthase (26C)

Reaction: H(+) + N-hexacosanoyl-(4R)-hydroxysphinganine + O2 + NADPH = NADP(+) + N-(2-hydroxyhexacosanyl)-(4R)-hydroxysphinganine + H2O
Mass and charge balanced.
Compounds:
- H(+) (MNXM1; mnx:PROTON), H, charge 1, SMILES [H+]
- N-hexacosanoyl-(4R)-hydroxysphinganine (MNXM63797; chebi:52980), C44H89NO4, charge 0, SMILES CCCCCCCCCCCCCCCCCCCCCCCCCC(=O)N[C@@H](CO)[C@H](O)[C@H](O)CCCCCCCCCCCCCC
- O2 (MNXM735438; chebi:15379), O2, charge 0, SMILES O=O
- NADPH (MNXM738702; chebi:57783), C21H26N7O17P3, charge -4, SMILES NC(=O)C1=CN([C@@H]2O[C@H](COP(=O)([O-])OP(=O)([O-])OC[C@H]3O[C@@H](N4C=NC5=C4N=CN=C5N)[C@H](OP(=O)([O-])[O-])[C@@H]3O)[C@@H](O)[C@H]2O)C=CC1
- NADP(+) (MNXM5; chebi:58349), C21H25N7O17P3, charge -3, SMILES NC(=O)C1=CC=C[N+]([C@@H]2O[C@H](COP(=O)([O-])OP(=O)([O-])OC[C@H]3O[C@@H](N4C=NC5=C4N=CN=C5N)[C@H](OP(=O)([O-])[O-])[C@@H]3O)[C@@H](O)[C@H]2O)=C1
- N-(2-hydroxyhexacosanyl)-(4R)-hydroxysphinganine (MNXM63157; chebi:52374), C44H89NO5, charge 0, SMILES CCCCCCCCCCCCCCCCCCCCCCCCC(O)C(=O)N[C@@H](CO)[C@H](O)[C@H](O)CCCCCCCCCCCCCC
- H2O (WATER; mnx:WATER), H2O, charge 0, SMILES [H]O[H]

The same reaction in each source database:
- ModelSEED rxn09600 (Ceramide-3 synthase (26C); CERS326): NADPH + O2 + H+ + Ceramide-2 Phytosphingosine:n-C26:0) = H2O + NADP + Ceramide-3 Phytosphingosine:n-C26:0OH)
